Enzyme class EC 1.5.5.-: Oxidoreductases > Acting on the CH-NH group of donors > With a quinone or similar compound as acceptor

Members:

- EC 1.5.5.1: electron-transferring-flavoprotein dehydrogenase. a ubiquinone + reduced [electron-transfer flavoprotein] = a ubiquinol + oxidized [electron-transfer flavoprotein] + H(+)
- EC 1.5.5.2: proline dehydrogenase. L-proline + a quinone = (S)-1-pyrroline-5-carboxylate + a quinol + H(+)
- EC 1.5.5.3: hydroxyproline dehydrogenase. trans-4-hydroxy-L-proline + a quinone = (3R,5S)-1-pyrroline-3-hydroxy-5-carboxylate + a quinol + H(+)
